Crosstalk of different pathways during PANoptosis process
PANoptosis nexus in ischemia-reperfusion injury: from integrated cell death mechanisms to novel therapeutic opportunities. Hongyang Chen, et al. Front Immunol. 2026 Apr 01;17(NA). PMC13079148, F1

The crosstalk of different pathways during PANoptosis process. Extensive pathway crosstalk underpins the concept of PANoptosis, a unified PCD modality characterized by the simultaneous activation and mutual regulation of pyroptosis, apoptosis and necroptosis

Automatic matches of the figure's words to Homo sapiens gene names (unchecked): GSDME, GSDMD, CASP3, CASP1, NLRP3, AIM2, BAX, CASP9, RIPK1, FADD, TRA, TRADD, MLKL
